C1b-C1c:*-O1a:C1a+C5a-C1a+C1c; C5a-C1c:O5a+*-*+N1a:C1b+C6a-C1c+C6a; O5a-O1a:C5a+*-*+C1c:*-*
KEGG reaction class RC00418 (atom-type changes at the reaction centre, the different atoms and the matched atoms)

Substrate-product pairs:
2-Oxobutanoate / L-Threonine

Reactions:
L-Threonine <=> 2-Oxobutanoate + Ammonia (R00996)

Pathways:
Glycine, serine and threonine metabolism (rn00260)
Valine, leucine and isoleucine biosynthesis (rn00290)
Metabolic pathways (rn01100)
Biosynthesis of secondary metabolites (rn01110)
Biosynthesis of amino acids (rn01230)

Orthologs:
threonine dehydratase [EC:4.3.1.19] (K01754)
L-serine/L-threonine ammonia-lyase [EC:4.3.1.17 4.3.1.19] (K17989)
